Gluconeogenesis in Pseudomonas savastanoi pv. phaseolicola (strain 1448A / Race 6) (Pseudomonas syringae pv. phaseolicola (strain 1448A / Race 6))

Class: Carbohydrate biosynthesis

Member: Fructose-1,6-bisphosphatase class 1, gene fbp (PSPPH_0353), UniProt Q48PL3, EC 3.1.3.11
  beta-D-fructose 1,6-bisphosphate + H2O = beta-D-fructose 6-phosphate + phosphate [RHEA:11064]
  Cofactors: Mg(2+)
  Location: Cytoplasm
  Evidence for the pathway: by sequence model
Member: Phosphoenolpyruvate carboxykinase (ATP), gene pckA (PSPPH_5022), UniProt Q48BY7, EC 4.1.1.49
  oxaloacetate + ATP = phosphoenolpyruvate + ADP + CO2 [RHEA:18617]
  Cofactors: Mn(2+)
  Location: Cytoplasm
  Function: Involved in the gluconeogenesis. Catalyzes the conversion of oxaloacetate (OAA) to phosphoenolpyruvate (PEP) through direct phosphoryl transfer between the nucleoside triphosphate and OAA.
  Evidence for the pathway: by sequence model
Member: Glucose-6-phosphate isomerase, gene pgi (PSPPH_0852), UniProt Q48N88, EC 5.3.1.9
  alpha-D-glucose 6-phosphate = beta-D-fructose 6-phosphate [RHEA:11816]
  Location: Cytoplasm
  Evidence for the pathway: by sequence model
Member: Triosephosphate isomerase, gene tpiA (PSPPH_4195), UniProt Q48E73, EC 5.3.1.1
  D-glyceraldehyde 3-phosphate = dihydroxyacetone phosphate [RHEA:18585]
  Location: Cytoplasm
  Evidence for the pathway: by sequence model
